# Lys-tRNA(Lys)
Type: small molecule
Organism: Homo sapiens
Identifier: CHEBI:16047

Curated causal relations that act on it:
Multiaminoacyl-tRNA synthetase (complex: EEF1E1, EPRS1, DARS1, IARS1, QARS1, RARS1, MARS1, AIMP1, AIMP2, KARS1, LARS1) up-regulates the quantity of Lys-tRNA(Lys) (small molecule) by chemical modification.
  Evidence (PMID 28271488; Homo sapiens): Aminoacyl-tRNA synthetases (AARSs) are essential enzymes that specifically aminoacylate one tRNA molecule by the cognate amino acid. In mammals, nine synthetases, those specific for amino acids Arg, Asp, Gln, Glu, Ile, Leu, Lys, Met and Pro, associate into a multi-aminoacyl-tRNA synthetase complex, an association which is believed to play a key role in the cellular organization of translation, but also in the regulation of the translational and nontranslational functions of these enzymes.

lysine (small molecule) up-regulates the quantity of Lys-tRNA(Lys) (small molecule) as its precursor.
  Evidence (PMID 28271488; Homo sapiens): Aminoacyl-tRNA synthetases (AARSs) are essential enzymes that specifically aminoacylate one tRNA molecule by the cognate amino acid. In mammals, nine synthetases, those specific for amino acids Arg, Asp, Gln, Glu, Ile, Leu, Lys, Met and Pro, associate into a multi-aminoacyl-tRNA synthetase complex, an association which is believed to play a key role in the cellular organization of translation, but also in the regulation of the translational and nontranslational functions of these enzymes.

tRNA(Lys) (small molecule) up-regulates the quantity of Lys-tRNA(Lys) (small molecule) as its precursor.
  Evidence (PMID 28271488; Homo sapiens): Aminoacyl-tRNA synthetases (AARSs) are essential enzymes that specifically aminoacylate one tRNA molecule by the cognate amino acid. In mammals, nine synthetases, those specific for amino acids Arg, Asp, Gln, Glu, Ile, Leu, Lys, Met and Pro, associate into a multi-aminoacyl-tRNA synthetase complex, an association which is believed to play a key role in the cellular organization of translation, but also in the regulation of the translational and nontranslational functions of these enzymes.

EEF1A1 (Elongation factor 1-alpha 1) up-regulates Lys-tRNA(Lys) (small molecule) by relocalization.
  Evidence (PMID 23699257; Homo sapiens): During protein synthesis, eEF1A binds to and delivers aminoacylated tRNAs (aa-tRNAs) to the elongating ribosome (Fig. 1). GTP bound to eEF1A is hydrolyzed upon codon-anticodon match between an aa-tRNA in the A site of the ribosome and mRNA bound to the ribosome.

EEF1A1P5 (Putative elongation factor 1-alpha-like 3) up-regulates Lys-tRNA(Lys) (small molecule) by relocalization.
  Evidence (PMID 23699257; Homo sapiens): During protein synthesis, eEF1A binds to and delivers aminoacylated tRNAs (aa-tRNAs) to the elongating ribosome (Fig. 1). GTP bound to eEF1A is hydrolyzed upon codon-anticodon match between an aa-tRNA in the A site of the ribosome and mRNA bound to the ribosome.

EEF1A2 (Elongation factor 1-alpha 2) up-regulates Lys-tRNA(Lys) (small molecule) by relocalization.
  Evidence (PMID 23699257; Homo sapiens): During protein synthesis, eEF1A binds to and delivers aminoacylated tRNAs (aa-tRNAs) to the elongating ribosome (Fig. 1). GTP bound to eEF1A is hydrolyzed upon codon-anticodon match between an aa-tRNA in the A site of the ribosome and mRNA bound to the ribosome.